# indole-3-acetamide amidohydrolase
KEGG reaction R03096

Equation:
(Indol-3-yl)acetamide + H2O <=> Indole-3-acetate + Ammonia

Compounds:
  H2O (C00001, H2O)
  Ammonia (C00014, NH3)
  Indole-3-acetate (C00954, C10H9NO2)
  (Indol-3-yl)acetamide (C02693, C10H10N2O)

Substrate-product pairs:
  Indole-3-acetate / (Indol-3-yl)acetamide (RC00010)

Pathways:
  Tryptophan metabolism (map00380)
  Metabolic pathways (map01100)

Enzymes:
  amidase (EC 3.5.1.4)
  (EC 3.5.1.-)

Orthologs:
  amidase (amiE, K01426): budding yeast AMD2; Arabidopsis AMI1, AT4G34880
  indoleacetamide hydrolase (iaaH, K21801)

Cross-references:
  RHEA: 34374
